20-carboxyleukotriene B4
Danio rerio, Comparative Toxicogenomics Database, MeSH C031911

Effects on cell and tissue processes:
- [[chromic chloride results in increased abundance of Chromium] which affects lipid metabolic process] which results in decreased abundance of 20-carboxyleukotriene B4, in Embryo, Nonmammalian (PMID 36727205)
- [[Potassium Dichromate results in increased abundance of Chromium] which affects lipid metabolic process] which results in decreased abundance of 20-carboxyleukotriene B4, in Embryo, Nonmammalian (PMID 36727205)
